Curated chemical-gene interactions, Comparative Toxicogenomics Database
Organism: Rattus norvegicus

The compound results in decreased activity of protein:
- Cyp2b1, Cyp3a62 (PMID 27432241)

Effects on cell and tissue processes:
- the compound results in decreased androgen biosynthetic process, in Leydig Cells (PMID 31319113)
- [the compound results in decreased androgen biosynthetic process] which results in decreased abundance of Androstane-3,17-diol, in Leydig Cells (PMID 31319113)
- [the compound results in decreased androgen biosynthetic process] which results in decreased abundance of Testosterone, in Leydig Cells (PMID 31319113)

Compound: mono-benzyl phthalate (MeSH C103325)
